Organisms with evidence: Arabidopsis thaliana
Source: PlantCyc 17.0

Reaction steps:
1. D-glucopyranose + ATP => D-glucopyranose 6-phosphate + ADP + H+ (EC 2.7.1.1, 2.7.1.2)
   enzyme: glucokinase [Arabidopsis thaliana], encoded by AT1G50460, AT3G20040, AT4G37840
   enzyme: glucokinase//fructokinase [Arabidopsis thaliana], encoded by AT1G47840
   enzyme: hexokinase [Arabidopsis thaliana], encoded by HXK1 (AT4G29130); evidence: PMID 10402427, 9014361, 16376570. Note: The Arabidopsis thaliana gene HXK1 was selected for its ability to complement the phenotype of the hxk1 hxk2 yeast double mutant, which completely lacks hexokinase (HXK) activity. The gene allowed the recombinant yeast strains to grown on media supplemented with fructose. In spite of their ability to confer fructose utilization to the recombinant yeast, the enzyme encoded by this gene is unlikely to be a fructokinase as it is able to phosphorylate glucose (data not shown ). However, a later study showed that the enzyme was indeed able to catalyze the phosphorylation of both glucose and fructose, although the enzyme shows a definite preference for the former.
   enzyme: hexokinase [Nicotiana tabacum], encoded by Hxk2; evidence: PMID 15670855. Note: A cDNA was isolated from a cDNA library of Nicotiana tabacum leaves. The protein was shown to be targeted to the stroma of tobacco chloroplasts in in vitro assays. The protein is processed from a precursor size of 55 kDa to a mature size of 52 kDa. The gene, placed under control of the constitutive 35S CaMV promoter, was transformed into tobacco plants where it was shown to lead to up to sixfold increase in hexokinase activity. The enzyme activity was tested for its substrate specificity. The enzyme was shown to be able to catalyze the phosphorylation of glucose, fructose and mannose.
   enzyme: hexokinase [Arabidopsis thaliana], encoded by HXK2 (AT2G19860); evidence: PMID 9014361, 10402427. Note: The Arabidopsis thaliana gene HXK2 was selected for its ability to complement the phenotype of the hxk1 hxk2 yeast double mutant, which completely lacks hexokinase (HXK) activity. The gene allowed the recombinant yeast strains to grown on media supplemented with fructose. In spite of their ability to confer fructose utilization to the recombinant yeast, the enzyme encoded by this gene is unlikely to be a fructokinase as it is able to phosphorylate glucose (data not shown in ). A later study showed that its paralog hexokinase//glucokinase//fructokinase was indeed able to catalyze the phosphorylation of both glucose and fructose, although the enzyme shows a definite preference for the former. This, however, has not been demonstrated for the enzyme encoded by HXK2.
2. α-D-glucose 6-phosphate <=> β-D-fructofuranose 6-phosphate (EC 5.3.1.9)
   enzyme: glucose-6-phosphate isomerase [Spinacia oleracea], encoded by GPIS; evidence: PMID 9651529. Note: Higher plants have two isoforms of glucose-6-phosphate isomerase, a cytosolic enzyme and a chloroplast enzyme. Both have been purified from spinach. The protein sequences were used to clone the corresponding cDNAs.
   enzyme: phosphoglucose isomerase [Arabidopsis thaliana], encoded by PGI1 (AT4G24620); evidence: PMID 10806248. Note: An Arabidopsis mutant (pgi1-1) with a missense mutation of the PGI1 gene has a reduced plastidic phosphoglucose isomerase (PGI) activity representing only 6.5% of that of the wild-type. The mutant is deficient in starch synthesis.
   enzyme: phosphoglucose isomerase [Musa acuminata], gene not recorded; evidence: PMID 11758906. Note: A protein with phosphoglucose isomerase activity was partially purified from the pulp of peeled banana Musa acuminata fruits. In fact, the purification procedure revealed two pools with the same activity. Those pools were named Pool Sephacryl 1 (PGI1) and Pool Sephacryl 2 (PGI2), and represent protein fraction of higher and lower ionic strength, respectively. PGI1 has an pI value of 5.15. The activities of both pools are relatively similar (in the 700-900 μmol glucose 6-phosphate.h^-1 range) but differ in terms of heat-resistance, with PGI1 being most heat-resistant (70% of original activity remains after 10 min at 56°C).
   enzyme: phosphoglucose isomerase [Musa acuminata], gene not recorded; evidence: PMID 11758906. Note: A protein with phosphoglucose isomerase activity was partially purified from the pulp of peeled banana Musa acuminata fruits. In fact, the purification procedure revealed two pools with the same activity. Those pools were named Pool Sephacryl 1 (PGI1) and Pool Sephacryl 2 (PGI2), and represent protein fraction of higher and lower ionic strength, respectively. PGI2 has an pI value of 6.41. The activities of both pools are relatively similar (in the 700-900 μmol glucose 6-phosphate.h^-1 range) but differ in terms of heat-resistance, with PGI2 being least heat-resistant (30% of original activity remains after 10 min at 56°C).
   enzyme: phosphohexose isomerase [Triticum aestivum], gene not recorded; inhibited by Hg2+, D-gluconate 6-phosphate (competitive), Ni2+, Zn2+, D-ribose 5-phosphate (competitive), D-ribulose 5-phosphate (competitive), Sr2+, Cd2+; evidence: PMID 2341161. Note: An amyloplastic protein with phosphohexose isomerase activity was partially purified from the immature endosperm of wheat (Triticum aestivum) grains collected 26 days after anthesis. The enzyme was purified 133-fold, and its kinetic characteristics were determined. Although the enzyme showed a pH optimum around 8.6, it retained a relatively high activity upto pH 10.0. The enzyme displayed typical hyperbolical kinetics with both β-D-glucose 6-phosphate and β-D-fructofuranose 6-phosphate. pH affected the Km (F6P): whereas the Km (F6P) remained the same at pH 7.0 and 8.6, its value was much higher (390 μM) at pH 9.5. The purified enzyme was stable at 4 C for more than a month and did not lost any activity when incubated at 40 C for 15 min, but lost 50% activity at 55 C. The F6P/G6P ratio was determined as approximately 3:1, suggesting that this enzyme is involved in starch biosynthesis. A number of inhibitors were tested, out of which only D-gluconate 6-phosphate (Ki 180 μM), D-ribose 5-phosphate (Ki 140 μM) and D-ribulose 5-phosphate (Ki 130 μM) were physiologically significant. A number of pentose phosphate pathway intermediates did show inhibitory activity towards the enzyme, which was however not deemed physiologically significant.
3. L-glutamine + β-D-fructofuranose 6-phosphate <=> L-glutamate + D-glucosamine 6-phosphate (EC 2.6.1.16)
   enzyme: glucosamine:fructose-6-phosphate aminotransferase [Arabidopsis thaliana], encoded by GFAT (AT3G24090); evidence: PMID 12000639, 16408321. Note: GFAT is a L-glutamine D-fructose- 6-phosphate amidotransferase that likely plays a role in UDP-α-N-acetyl-D-glucosamine biosynthesis based on an in vitro assay. Interestingly, in contrast to a GFAT from chlorella virus PCBV-1, overexpression of the Arabidopsis enzyme in tobacco cell cultures did not lead to an increased accumulation of hexosamines. However, other euakaryotic GFATs with similar sequences are subject to UDP-α-N-acetyl-D-glucosamine-mediated negative feedback. If the Arabidopsis enzyme is subject to the same inihibition, it could explain the apparently contradictory in vitro and in vivo behavior of this enzyme.
4. D-glucosamine 6-phosphate + acetyl-CoA => N-acetyl-D-glucosamine 6-phosphate + H+ + coenzyme A (EC 2.3.1.4)
   enzyme: glucosamine 6-phosphate N-acetyltransferase [Arabidopsis thaliana], gene not recorded. Note: GNA1 is a glucosamine-6-phosphate (GlcN6P) N-acetyltransferase that contributes to the synthesis of UDP-α-N-acetyl-D-glucosamine based on in vitro assays [PMID 22329777]. Expression of a GNA1:GFP fusion protein suggests that the protein is localized to the endoplasmic reticulum where it likely plays a role in protein glycosylation and GPI anchor biosynthesis. Like GNAs found in other species, the Arabidopsis protein appears to exist as a dimer [PMID 22329777]. Unlike the case for many Arabidopsis genes, there is no obvious close paralog encoding this important enzyme present in the genome. Therefore, it is unsurprising that GNA1 transcripts can be detected in many different Arabidopsis organs including siliques, flowers, stems, leaves, and roots [PMID 22329777].
5. N-acetyl-D-glucosamine 6-phosphate <=> N-acetyl-α-D-glucosamine 1-phosphate (EC 5.4.2.3)
   no enzyme is linked to this step in the database
6. UTP + N-acetyl-α-D-glucosamine 1-phosphate + H+ => UDP-N-acetyl-α-D-glucosamine + pyrophosphate (EC 2.7.7.23)
   enzyme: N-acetylglucosamine-1-phosphate uridylyltransferase [Arabidopsis thaliana], encoded by AT2G35020; evidence: PMID 20557289. Note: UDP-N-acetylglucosamine (UDP-GlcNAc) is an essential precursor for glycoprotein and glycolipid biosynthesis in plants and it can also serve as a regulatory modification on signaling proteins. This enzyme, GlcNAc1pUT2, is capable of synthesizing UDP-N-acetyl-α-D-glucosamine (UDP-GlcNAc) from UTP and N-acetyl-α-D-glucosamine 1-phosphate in vitro. It can also catalyze the reverse reaction using UDP-GlcNAc and the less common 4-epimer, UDP-N-acetyl-D-galactosamine (UDP-GalNAc). In addition, unlike the related protein GlcNAc1pUT1, this enzyme can also act on α-D-glucopyranose 1-phosphate.
   enzyme: N-acetylglucosamine-1-phosphate uridylyltransferase [Arabidopsis thaliana], encoded by AT1G31070; evidence: PMID 20557289. Note: UDP-N-acetylglucosamine (UDP-GlcNAc) is an essential precursor for glycoprotein and glycolipid biosynthesis in plants and it can also serve as a regulatory modification on signaling protein. This enzyme, GlcNAc1pUT1, is capable of synthesizing UDP-N-acetyl-α-D-glucosamine (UDP-GlcNAc) from UTP and N-acetyl-α-D-glucosamine 1-phosphate in vitro. It can also catalyze the reverse reaction using UDP-GlcNAc and the less common 4-epimer, UDP-N-acetyl-D-galactosamine (UDP-GalNAc). The enzyme requires divalent cations, such as Mg2+ or Mn2+ to be active, but cannot utilize Ca2+. The enzyme maintains GlcNAc1pUT activity across a wide range of pH values and temperatures, but, shows optimum activity at a pH 7.6-8.0 and a temperature of 30-37 °C. The enzyme appeared to be quite specific and did not show activity in vitro with several other nucleotide triphosphates or other sugar-1-phosphates.

Genes (12): AT1G50460, AT1G47840, HXK1, Hxk2, AT3G20040, HXK2, AT4G37840, GPIS, PGI1, GFAT, AT2G35020, AT1G31070

The pathway described above is: UDP-N-acetyl-D-glucosamine biosynthesis II

Identifier: UDPNACETYLGALSYN-PWY
Pathway class: UDP-N-acetyl-D-glucosamine Biosynthesis
Linked pathways: UDP-N-acetyl-α-D-glucosamine -> protein N-glycosylation initial phase (eukaryotic)
References: PMID 4246459, 16657729, 20557289, 8278542, 17138701, 15772281, 12136030

Summary:
General Information: UDP-N-acetyl-α-D-glucosamine (UDP-GlcNAc) plays an important role in protein and lipid glycosylation in eukaryotes. The glycans on cell surface glycoproteins are instrumental for cell-cell or cell-matrix interactions, although their exact function is poorly understood [PMID 8278542]. Asn (N)-linked glycans (N-glycans) are components of most membrane-associated and secreted proteins in eukaryotic cells. N-glycans are assembled by the initial step of the transfer of a synthesized dolichol-linked oligosaccharide precursor en bloc to a nascent polypeptide chain in the endoplasmic reticulum (see dolichyl-diphosphooligosaccharide biosynthesis) [PMID 17138701]. UDP-GlcNAc also involves the generation of glycosylphosphatidylinositol linkers for anchoring a variety of cell surface molecules to the plasma membrane. Glycosylphosphatidylinositol assembly initiates with the transfer of GlcNAc from UDP-GlcNAc to an L-1-phosphatidyl-inositol (see reaction an L-1-phosphatidyl-inositol + UDP-N-acetyl-α-D-glucosamine = a 6-(N-acetyl-α-D-glucosaminyl)-1-phosphatidyl-1D-myo-inositol + UDP + H+) [PMID 15772281], which is catalyzed by O-linked N-acetylglucosamine transferases (OGTs). OGT activity is required during gametogenesis and embryogenesis [PMID 12136030]. Generation of UDP-GlcNAc is possible by both de novo synthesis (this pathway) and salvage pathways, and the respective enzymes have been identified. In Arabidopsis, enzymes have been predicted to catalyze all the steps of this pathway, but their catalytic activities remain to be ascertained.
